# Fibrinogen complex
Organism: Homo sapiens
Complex Portal accession: CPX-1922
Also called: FIBA-FIBB-FIBG complex
Assembly: Heterohexamer

Glycoprotein complex that forms fibrin clots as the last step of the coagulation pathway. Fibrinogen heterohexamers (this complex) are activated by minor proteolysis of alpha and beta chains by alpha-thrombin complex (CPX-6222) to form so-called fibrin monomers (CPX-6225). Fibrin clot (CPX-6230) formation is catalysed by factor XIIIa (CPX-6231). Clots are dissolved mainly by the proteolytic action of plasmin (P00747).

Properties: Two alpha-beta-gamma fibrinogen heterotrimers are linked to each other by 29 disulfide bonds in a molecule with bilateral symmetry. The 2 heterotrimers are in a head to head conformation with the N-termini in a small central domain. Alpha-thrombin removes small peptides from the amino termini of the alpha and beta chains, exposing sets of "knobs" that interact noncovalently with ever-present "holes" on neighbouring molecules to form oligomers termed protofibrils. As polymerization progresses, factor XIIIa (CPX-6231) incorporates covalent cross-links, initially between the carboxy-terminal segments of gamma chains, but eventually also including alpha chains. MW: 340-kDa

Gene Ontology: extracellular matrix structural constituent (GO:0005201); calcium ion binding (GO:0005509); fibrinogen complex (GO:0005577); extracellular space (GO:0005615); blood coagulation, fibrin clot formation (GO:0072378)

Components:
FGA processed chain (Fibrinogen alpha chain, UniProt P02671-PRO_0000009021), 2 copies
FGB processed chain (Fibrinogen beta chain, UniProt P02675-PRO_0000009070), 2 copies
FGG processed chain (Fibrinogen gamma chain, UniProt P02679-PRO_0000009099), 2 copies

Disease: Familial afibrinogenemia [MONDO:0008737]: a coagulation disorder characterized by bleeding symptoms due to a complete absence of circulating fibrinogen.; Familial renal amyloidosis [MONDO:0007099]: a type of hereditary amyloidosis. Hereditary amyloidosis is characterized by the deposit of an abnormal protein called amyloid in multiple organs of the body where it should not be, which causes disruption of organ tissue structure and function. Clinical features include extensive visceral amyloid deposits, renal amyloidosis resulting in nephrotic syndrome, arterial hypertension, hepatosplenomegaly, cholestasis, petechial skin rash. There is no involvement of the nervous system. Fibrinogen Aα-chain amyloidosis (A Fib) is a subtype of hereditary amyloidosis.; Familial dysfibrinogenemia [MONDO:0014452]: a coagulation disorder characterized by a bleeding tendency due to a functional anomaly of circulating fibrinogen.
Reactome: R-HSA-114618, R-HSA-114617
PDB structures: 3ghg, 3bvh
hu.MAP: huMAP3_06675.1
Evidence: physical interaction evidence used in manual assertion (ECO:0000353); intact:EBI-1034460
References: PMID 12356313, PMID 12524220, PMID 16846481, PMID 19296670, PMID 18294856